Vmn1r225 (MGI:MGI:2159626)
GO-CAM causal activity model. Organism: Mus musculus.

Annotated activities:
- Vmn1r225 acts causally upstream of or within response to pheromone [sequence similarity: PMID 11802169]
- Vmn1r225 has pheromone binding [sequence similarity: PMID 11802169]
- Vmn1r225 has pheromone receptor activity [sequence similarity: PMID 11802169]
Other statements:
- Vmn1r225 (located in plasma membrane) [sequence similarity: PMID 11802169]